MNXR161623: Phospholipid: diacylglycerol acyltransferase (14:0/20:5(5Z,8Z,11Z,14Z,17Z)/22:6(4Z,7Z,10Z,13Z,16Z,19Z))

Reaction: 1,2-Diacyl-sn-glycerol(14:0/20:5(5Z,8Z,11Z,14Z,17Z)) + Phosphatidylethanolamine(18:1(9Z)/22:6(4Z,7Z,10Z,13Z,16Z,19Z)) = Triacylglycerol (14:0/20:5(5Z,8Z,11Z,14Z,17Z)/22:6(4Z,7Z,10Z,13Z,16Z,19Z)) + 1-Oleoylglycerophosphoethanolamine (Delta 9)
Not balanced or not checked.

The same reaction in each source database:
- BiGG PLDAGAT_MYRS_EPA_DHA_PE_13_c (Phospholipid: diacylglycerol acyltransferase (14:0/20:5(5Z,8Z,11Z,14Z,17Z)/22:6(4Z,7Z,10Z,13Z,16Z,19Z))): 1-Acyl-sn-glycero-3-phosphoethanolamine (n-C18:1) + Triacylglycerol (14:0/20:5(5Z,8Z,11Z,14Z,17Z)/22:6(4Z,7Z,10Z,13Z,16Z,19Z)) = 1,2-Diacyl-sn-glycerol(14:0/20:5(5Z,8Z,11Z,14Z,17Z)) + Phosphatidylethanolamine(18:1(9Z)/22:6(4Z,7Z,10Z,13Z,16Z,19Z))
